protein ubiquitination

Organisms with evidence: Homo sapiens, Saccharomyces cerevisiae S288C, Glycine max, Triticum aestivum
Source: MetaCyc
The source copy stores no step order; order and directions below are inferred from shared metabolites.

Identifier: PWY-7511
Synonyms: protein ubiquitylation
Pathway class: Protein Modification
Expected taxonomic range: Eukaryota

Steps:
1. a [HECT-type E3 ubiquitin transferase]-S-ubiquitinyl-L-cysteine + a [protein]-L-lysine => a [HECT-type E3 ubiquitin transferase]-L-cysteine + a [protein]-N6-monoubiquitinyl-L-lysine + H+ (EC 2.3.2.26; RXN-15560)
   enzyme: HECT-type E3 ubiquitin transferase [Homo sapiens], encoded by NEDD4L (Q96PU5)
   follows step 2
2. an [E2 ubiquitin-conjugating enzyme]-S-ubiquitinyl-L-cysteine + a [HECT-type E3 ubiquitin transferase]-L-cysteine => an [E2 ubiquitin-conjugating enzyme]-L-cysteine + a [HECT-type E3 ubiquitin transferase]-S-ubiquitinyl-L-cysteine (EC 2.3.2.26; RXN-15559)
   enzyme: HECT-type E3 ubiquitin transferase [Homo sapiens], encoded by NEDD4L (Q96PU5)
   follows step 4
3. an [E2 ubiquitin-conjugating enzyme]-S-ubiquitinyl-L-cysteine + a [protein]-L-lysine => an [E2 ubiquitin-conjugating enzyme]-L-cysteine + a [protein]-N6-monoubiquitinyl-L-lysine + H+ (EC 2.3.2.27; RXN-15561)
   enzyme: RING-type E3 ubiquitin transferase [Homo sapiens], encoded by RBX1 (P62878) + CUL1 (Q13616) + SKP1 (P63208) + SKP2 (Q13309); located in nuclear lumen, nucleus
   enzyme: RING-type E3 ubiquitin transferase [Homo sapiens], encoded by UBR1 (Q8IWV7); located in ribosome
   enzyme: RING-type E3 ubiquitin transferase [Saccharomyces cerevisiae], encoded by SSM4 (YIL030C)
   enzyme: RING-type E3 ubiquitin transferase [Homo sapiens], encoded by MARCH6 (O60337)
   follows step 4
4. an [E1 ubiquitin-activating enzyme]-S-ubiquitinyl-L-cysteine + an [E2 ubiquitin-conjugating enzyme]-L-cysteine => an [E1 ubiquitin-activating enzyme]-L-cysteine + an [E2 ubiquitin-conjugating enzyme]-S-ubiquitinyl-L-cysteine (EC 2.3.2.23; RXN-15556)
   enzyme: S-ubiquitinyl-[E1 ubiquitin-activating enyzyme]-L-cysteine:[E2 ubiquitin-conjugating enzyme] ubiquitinyl transferase [Homo sapiens], encoded by UBE2D2 (P62837)
   enzyme: ubiquitin-conjugating enzyme E2, gene not recorded
   enzyme: S-ubiquitinyl-[E1 ubiquitin-activating enyzyme]-L-cysteine:[E2 ubiquitin-conjugating enzyme] ubiquitinyl transferase [Glycine max], encoded by UBC2
   follows step 9, 2
5. an [N-terminal E2 ubiquitin-conjugating enzyme]-S-ubiquitinyl-L-cysteine + an N-terminal amino acyl-[protein] => an [N-terminal E2 ubiquitin-conjugating enzyme]-L-cysteine + an N-terminal-monoubiquitinyl-[protein] + H+ (RXN-15564)
   enzyme: N-terminal E2 ubiquitin-conjugating enzyme [Homo sapiens], encoded by UBE2W (Q96B02)
   follows step 6
6. an [E1 ubiquitin-activating enzyme]-S-ubiquitinyl-L-cysteine + an [N-terminal E2 ubiquitin-conjugating enzyme]-L-cysteine => an [E1 ubiquitin-activating enzyme]-L-cysteine + an [N-terminal E2 ubiquitin-conjugating enzyme]-S-ubiquitinyl-L-cysteine (RXN-15563)
   enzyme: N-terminal E2 ubiquitin-conjugating enzyme [Homo sapiens], encoded by UBE2W (Q96B02)
   follows step 9
7. an [(E3-independent) E2 ubiquitin-conjugating enzyme]-S-ubiquitinyl-L-cysteine + a [protein]-L-lysine => a [protein]-N6-monoubiquitinyl-L-lysine + an [(E3-independent) E2 ubiquitin-conjugating enzyme]-L-cysteine + H+ (EC 2.3.2.24; RXN-16313)
   enzyme: ubiquitin-conjugating enzyme E2 (E3-independent) [Homo sapiens], encoded by UBE2O (Q9C0C9)
   follows step 8
8. an [E1 ubiquitin-activating enzyme]-S-ubiquitinyl-L-cysteine + an [(E3-independent) E2 ubiquitin-conjugating enzyme]-L-cysteine => an [E1 ubiquitin-activating enzyme]-L-cysteine + an [(E3-independent) E2 ubiquitin-conjugating enzyme]-S-ubiquitinyl-L-cysteine (EC 2.3.2.24; RXN-16314)
   enzyme: ubiquitin-conjugating enzyme E2 (E3-independent) [Homo sapiens], encoded by UBE2O (Q9C0C9)
   follows step 9
9. an [E1 ubiquitin-activating enzyme]-L-cysteine + a [ubiquitin] C-terminal glycine + ATP => an [E1 ubiquitin-activating enzyme]-S-ubiquitinyl-L-cysteine + AMP + diphosphate (EC 6.2.1.45; UBIQUITIN--PROTEIN-LIGASE-RXN)
   enzyme: ubiquitin-activating enzyme [Triticum aestivum], encoded by UBA1 (P20973), UBA3 (P31252), UBA2 (P31251)
   enzyme: ubiquitin:[E1 ubiquitin-activating enzyme] ligase [Homo sapiens], encoded by UBA1 (P22314)
   enzyme: NEDD8-activating enzyme E1 catalytic subunit [Homo sapiens], encoded by UBA3 (Q8TBC4); located in nucleus
   follows step 4, 6

Genes (15): NEDD4L, RBX1, CUL1, SKP1, SKP2, UBR1, SSM4, MARCH6, UBE2D2, UBC2, UBE2W, UBE2O, UBA1, UBA3, UBA2
